MNXR167415: reaction in the MetaNetX namespace

Reaction: (9Z)-octadecenoyl-CoA (MNXM1364155) + 1-octadecanoylglycerol (MNXM730611) = 1-octadecanoyl-2-(9Z-octadecenoyl)-sn-glycerol (MNXM150136) + CoA (MNXM727276)
Mass and charge balanced.

The same reaction in each source database:
- Rhea 38127: 1-octadecanoylglycerol + (9Z)-octadecenoyl-CoA = 1-octadecanoyl-2-(9Z-octadecenoyl)-glycerol + CoA
